Type: protein
Organism: Homo sapiens

Curated causal relations that act on it:
1. ZC3HAV1 (Zinc finger CCCH-type antiviral protein 1) up-regulates the activity of [this protein] by binding.
  Evidence (PMID 21876179; Homo sapiens, HEK-293 cell): We provide evidence indicating that ZAP selectively recruits cellular poly(A)-specific ribonuclease ([this protein]) to shorten the poly(A) tail of target viral mRNA and recruits the RNA exosome to degrade the RNA body from the 3′ end.
2. MAPKAPK2 (MAP kinase-activated protein kinase 2) down-regulates [this protein] by phosphorylation at Ser557 (NHYYRNNsFTAPSTV).
  Evidence (PMID 20932473; Homo sapiens): Mk2 phosphorylates [this protein], blocking gadd45_ mrna degradation. [this protein] can serve as a direct substrate for mk2, and demonstrating that ser-557 is the dominant mk2 phosphorylation site.

Regulated entity: PARN
Identifier: O95453
Protein name: Poly(A)-specific ribonuclease PARN